Type: chemical
Organism: Homo sapiens

Targets:
[this chemical] down-regulates PI3K (complex) by chemical inhibition. PMID 10896679
[this chemical] down-regulates PIK3C3 by chemical inhibition. PMID 22253445
[this chemical] down-regulates PIK3R1 by chemical inhibition. PMID 10896679

Regulator: LY294002
Identifier: CHEBI:65329